Organism: Streptococcus mitis B6
Source: RegPrecise 3
Regulator type: RNA regulatory element
Size: 4 genes in 1 operons
Method: comparative genomics reconstruction; positions are relative to the first gene's start codon

Regulated operons:
- COG0011-thiX-thiY-thiZ. Element: CTATATAATATATGG... at -172 (score 50). Genes: COG0011 (smi_2050): Cytoplasmic thiamin-binding component of thiamin ABC transporter, COG0011 family; thiX (smi_2049): Thiamin ABC transporter, transmembrane component; thiY (smi_2048): Thiamin ABC transporter, substrate-binding component; thiZ (smi_2047): Thiamin ABC transporter, ATPase component.

Regulon: TPP regulon
Biological process: Thiamine biosynthesis
Effector: Thiamine pyrophosphate
Regulator family: RF00059
Regulog: TPP - Streptococcaceae
